# D-galactose / L-arabinose 1-dehydrogenase (NADP)
KEGG ortholog K28892
EC: 1.1.1.376

Pathways:
Galactose metabolism (map00052)
Metabolic pathways (map01100)
